Organism: Homo sapiens
Location: Cell membrane; Cytoplasm
General function: Involved in protein binding
Specific function: Guanine nucleotide exchange factor (GEF) for Rap1A, Rap2A and M-Ras GTPases. Does not interact with cAMP
Domains: RA (PF00788), PDZ (PF00595), cNMP_binding (PF00027), RasGEF (PF00617), RasGEF_N (PF00618)

## Associated metabolites
Cyclic AMP; Guanosine triphosphate; Guanosine diphosphate; Guanosine monophosphate

## Gene Ontology
Component: cell part; intracellular
Function: enzyme regulator activity; nucleoside-triphosphatase regulator activity; gtpase regulator activity; guanyl-nucleotide exchange factor activity; binding; protein binding
Process: signal transduction; regulation of cellular process; regulation of biological process; biological regulation; intracellular signal transduction; small gtpase mediated signal transduction; regulation of cell communication; regulation of signal transduction; regulation of small gtpase mediated signal transduction

## References
PMID 18669648, PMID 19690332, PMID 18691976, PMID 15302935, PMID 17081983, PMID 19413330, PMID 17525332, PMID 12581858, PMID 11524421

Protein: Rap guanine nucleotide exchange factor 6 (gene RAPGEF6, UniProt Q8TEU7, HMDBP08170, locus 5q31.1); also called PDZ domain-containing guanine nucleotide exchange factor 2, PDZ-GEF2, RA-GEF-2